Possible Homo sapiens genes, matched automatically to the figure's text: C1QB, C5, C3, C1S, C1R, C1QA, C1QC, C2

Caption: Future perspective on complement modulation in AIHA. Inhibitors and levels of inhibition. Black arrows: major pathway in cold agglutinin disease (CAD); gray/dotted arrows: minor pathway in CAD and major pathway in paroxysmal cold hemoglobinuria; Ig: immunoglobulin; C: complement protein; TNT003: mouse monoclonal C1s antibody; C1-INH: C1 esterase inhibitor. Previously published in Blood (Berentsen 2014, []), reused with permission. Copyright: Blood, the Journal of the American Society of Hematology.
Paper: Red Blood Cell Destruction in Autoimmune Hemolytic Anemia: Role of Complement and Potential New Targets for Therapy. Sigbjørn Berentsen, et al. Biomed Res Int. 2015;2015:363278. PMC4326213, Figure 6
Pathway figure: Future perspective on complement modulation in AIHA
